# NTRK3 (neurotrophic receptor tyrosine kinase 3)

Organism: Homo sapiens
Source: iPTMnet

Substrates (phosphorylation sites) (1):
- NTRK3 (neurotrophic receptor tyrosine kinase 3): Y516 (UniProt); PMID 25196463
